Increased, Intracellular Calcium overload leads to Increase, Mitochondrial dysfunction
Key event relationship 362, AOP-Wiki
Upstream event: Increased, Intracellular Calcium overload
Downstream event: Increase, Mitochondrial dysfunction

Part of:
- Binding of agonists to ionotropic glutamate receptors in adult brain causes excitotoxicity that mediates neuronal cell death, contributing to learning and memory impairment. (AOP 48)
- Calcium overload in dopaminergic neurons of the substantia nigra leading to parkinsonian motor deficits (AOP 464)

Description:
One of the mitochondrial functions is to buffer intracellular Ca2+ levels facilitating the maintenance of Ca2+ homeostasis in the cell. In the case of Ca2+ overload, mitochondria are not able to buffer the excess of Ca2+ that leads to mitochondrial dysfunction measured by the increased generation of reactive oxygen species (ROS), triggering mitochondrial permeability transition pore opening (Choi et al.,2013) and reduced ATP production (reviewed in Gleichmann and Mattson, 2011).

Biological plausibility:
There is functional and structural mechanistic understanding supporting the relationship between KE "Ca2+ influx, increased" and KE "Mitochondrial dysfunction".
The increase in cytoplasmic Ca2+ can cause the activation of plasma membrane and endoplasmic reticulum (ER) Ca2+-ATPases that results in higher ATP demand. At the same time elevated Ca2+ can cause reduced levels of ATP by the direct uptake of the cation into the matrix that utilizes the proton circuit and directly competes with mitochondrial ATP synthesis (reviewed in Nicholls, 2009).
Ca2+ overload besides of being detrimental to mitochondrial energy production can also induce mitochondrial ROS generation. A number of possible mechanisms have been suggested by which Ca2+ overload can increase ROS production including: 1) stimulated increase of metabolic rate by Ca2+, 2) stimulated nitric oxide production by Ca2+, 3) Ca2+ induced cytochrome c dissociation, 4) Ca2+ induced cardiolipin peroxidation, 5) Ca2+ induced mitochondrial permeability transition pore (MPTP)opening with release of cytochrome c (leading to apoptosome formation and caspase-3 activation)and apoptosis inducing factor (AIF), decreased level of reduced glutathione (GSH), the antioxidative enzymes, and 6) Ca2+-calmodulin dependent protein kinase activation (reviewed in Peng and Jou, 2010; Gleichmann and Mattson, 2011). It is worth mentioning that mitochondrial ROS increase is capable of modulating Ca2+ dynamics causing further increase of Ca2+ levels.
The cytoplasmic and mitochondrial Ca2+ levels, the oxidative stress and the energy production are very closely inter-related. For example, decreased (or lack) of ATP production can affect the function of plasma membrane Ca2+ pump activity causing Ca2+ overload, oxidative stress and further restriction in ATP generating capacity (reviewed in Nicholls, 2009). Prolonged oxidative stimuli cause further mitochondrial dysfunction, including the decrease of mitochondrial transmembrane potential (ΔΨm), further overload of mitochondrial calcium, and opening of mitochondrial permeability transition pore (MPTP) (Choi et al., 2013).
Mitochondria within dendrites are elongated and perform extensive directional and lateral movement at physiological conditions. Under an excitotoxic exposure to glutamate, mitochondrial movement has been found to be inhibited and mitochondria change morphology becoming rounded and swollen. Although blocking mitochondrial ATP production is sufficient to inhibit mitochondrial movement (Rintoul et al., 2003), research has shown that the collapse of mitochondrial structure requires extracellular Ca2+ influx via NMDA receptors (Rintoul et al., 2003; Pivovarova et al., 2004; Shalbuyeva et al., 2006), suggesting that structural, mechanistic understanding is also available supporting this KER.
In neurons, the high mitochondrial content in axons and dendrites closely correlates with the high energy demand in these structures that is needed to pump the ions that underlie the generation of action potentials mediated by the electrochemical gradients (Attwell and Laughlin, 2001).

Empirical evidence:
Include consideration of temporal concordance here
- DomA has been shown to cause a significant time- and concentration-dependent increase of ROS production in mouse cerebellar granule neurons (CGNs) and the maximal effect (2.5 fold increase) has been recorded 1 h after exposure (Giordano et al., 2006). The time course involved the measurement of oxidant-sensitive fluorescent dye DCFH2-DA from 15 to 120 min and the concentrations assessed are 1 and 10 µM DomA (Giordano et al., 2006). ROS production is higher in Gclm (-/-) neurons lacking glutathione (21.97 pmol DCF/mg of protein) than in Gclm (+/+) neurons (10.23 pmol DCF/mg of protein) after treatment with DomA (Giordano et al., 2006). In the same study, treatment of mouse CGNs with 1 and 10 µM DomA elevate intracellular Ca2+ by approximately 5 or 8 fold higher compared to controls, respectively (Giordano et al., 2006), showing that the cytosolic Ca2+ increase (upstream KE) is higher than the down-stream KE (ROS production due to mitochondrial dysfunction).
- The same research group have measured intracellular Ca2+ concentrations at different time points after DomA treatment of cerebellar granule neuons (CGNs) from mice lacking the modifier subunit of glutamate-cysteine ligase (Gclm). Glutamate-cysteine ligase (Glc) catalyzes the first and rate-limiting step in glutathione (GSH) biosynthesis. CGNs from Gclm (-/-) mice have very low levels of GSH and are 10-fold more sensitive to DomA-induced toxicity than CGNs from Gclm (+/+) mice (Giordano et al., 2007). The low DomA dose (0.1μM) causes a small and delayed increase in intracellular Ca2+ concentration with a full recovery by 20 min, whereas, the higher DomA concentration (10 μM) causes a rapid and robust increase in intracellular Ca2+, which lasts even after 25 min, revealing that upstream KE (cytosolic Ca2+) happens much earlier than the down-stream KE (ROS production). Interestingly, in the same study the mitochondrial Ca2+ concentration has been measured and showed that 0.1μM DomA causes an increase by about 3-fold, with a delay of about 15 min, but no changes in mitochondrial Ca2+ concentration have been observed at 10 μM of DomA (Giordano et al., 2007).
- Mice injected intraperitoneally (i.p.) at a dose of 2 mg/kg of DomA once a day for 3 weeks show markedly lowered (1.5-2 fold) respiratory control ratio, mitochondrial ATP production rate, electron transport chain activity and cellular ATP concentration (Lu et al., 2012; Wu et al., 2013). In Lu et al. 2013 the same treatment in mice causes a 3 or 1.8-fold decrease in electron transport chain activity and mitochondrial ATP content, respectively. Western blot analysis demonstrate that the level of complex I-V proteins (mt-Nd6, Sdha, Uqcrc1, mt-Co1, and Atp5a1) in the hippocampus of DomA-treated mice is significantly decreased compared to controls (Lu et al., 2012). In the same study, DomA treatment significantly elevate the expression of NOX subunits (p47phox and gp91phox), of ROS (3.2 fold increase) and protein carbonyl levels, as well as the production of superoxide anion radicals (Lu et al., 2012). Under the same experimental conditions an increase of NOX activity (2 fold) has been reported in the hippocampus of DomA-treated mice (Lu et al., 2013). Furthermore, DomA exposure induces ER stress by increasing the levels of phosphorylated pancreatic endoplasmic reticulum-resident kinase (PERK), eukaryotic translation initiation factor 2α (eIF2α), glucose-regulated protein 78, C/EBP homologous protein (CHOP), X-box binding protein 1 (XBP1) and the phosphorylated inositol-requiring enzyme 1 (IRE1) (Lu et al., 2012).
- DomA (0.75 mg/kg body weight) administered intravenously in adult rats reveals no remarkable changes at the mRNA level of iNOS expression but demonstrates significant induction in the expression of iNOS protein level in the neurons and astrocytes of the hippocampus (Ananth et al., 2003).
Stressor | Experimental Model | Tested concentrations | Exposure route | Exposure duration | Increased intracelllular Ca 2+ levels (KE up) (measurements, quantitative if available) | Mitochondrial dysfunction (KE down) (measurements, quantitative if available) | References | Temporal Relationship | Dose-response relationship | Incidence | Comments
DomA | Mouse cerebellar granule neurons (CGNs) from Gclm (+/+) and Gclm (−/−) mice | 0.01 to 10 µM | | Time course (15 to 120 min) | 5 and 8 fold increase of [Ca2+]i compared to controls. | Increase in ROS production (2.5 fold) after 1 h of exposure. | Giordano et al., 2006 | | Same dose | Incidence of upstream KE (Increased intracelllular Ca 2+ levels) is higher than the incidence of downstream KE (mitochondrial dysfunction) |
DomA | CGNs from Gclm (+/+) and Gclm (−/−) mice | 0.01 to 10 µM | | Time course (0 to 25 min) | 0.1μM domoic acid caused a small and delayed increase (4 fold) in [Ca2+]i, with a full recovery by 20 min. In contrast, the higher concentration of domoic acid (10μM) caused a rapid and robust increase (8 fold) in [Ca2+]i, which was still elevated after 25 min. 0.1μM DomA increases [Ca2+]M by about 3 fold, with a delay of about 15 min. In contrast, no changes in [Ca2+]M were observed following 10μM of DomA. | DomA (0.1μM) caused a 3 fold increase in DHR fluorescence, which accumulates in mitochondria and fluoresces when oxidized by ROS or reactive nitrogen species. This occurred between 1 and 2 h and was higher in CGNs from Gclm (−/−) mice. | Giordano et al., 2007 | Yes | Same dose | |
DomA | Adult mice | 2 mg/kg | intraperitoneally (i.p.) | Once a day for 3 weeks | | Decreased respiratory control ratio (1.5-2 fold), mitochondrial ATP production rate, electron transport chain activity, cellular ATP concentration, electron transport chain activity (3 fold) and mitochondrial ATP content (1.8 fold). | Lu et al., 2012; Lu et al. 2013; Wu et al., 2013 | | | |
DomA | Adult rats | 0.75 mg/kg | | | | Induction in the expression of iNOS protein level. | Ananth et al., 2003 | | | |
Gap of knowledge: there are no studies available showing that Glufosinate (GLF) increases intra-cellular calcium levels causing mitochondrial dysfunction. Such a mechanism of toxicity can be assumed taking into consideration that GLF neurotoxicity is induced by direct activation of NMDARs.

Quantitative understanding:
Is it known how much change in the first event is needed to impact the second?
Are there known modulators of the response-response relationships?
Are there models or extrapolation approaches that help describe those relationships?
It was established that the dendritic calcium levels could underlie the differential vulnerability of C57BL/6 (resistant to kainite excitotoxicity) and C57BL/10 strains (vulnerable) mice to triggered neuronal degeneration induced by increased Ca2+ levels (Shuttleworth and Connor, 2001). A striking difference was found in dendrite calcium responses in hippocampus after kainate exposure of C57BL/6 (resistant to kainite excitotoxicity) and C57BL/10 strains (vulnerable). Ca2+ signals in distal dendrites were large in C57BL/10 neurons, and, if a threshold concentration of 1.5 uM was reached, a region of sustained high Ca2+ was established in the distal dendritic tree. This region then served as an initiation site for a degenerative cascade, producing high Ca2+ levels that slowly spread to involve the entire neuron and led to neuronal cell death. Dendritic Ca2+ signals in C57BL/6 neurons were much smaller and did not trigger these propagating secondary responses. Neurons from both strains had similar membrane properties and responded to kainate with intense action potential firing.
Degenerative Ca2+ responses were seen in both strains if soma calcium level was above 1.5 uM serving as a threshold that if exceeded triggered excitotoxic neuronal cell death (Shuttleworth and Connor, 2001).

Taxonomic applicability:
DomA toxicosis in California sea lions (CSLs, Zalophus californianus) is accompanied by increased expression of markers of oxidative stress such as malondialdehyde (MDA) and 3-nitrotyrosine (NT) in neurons (Madl et al., 2014).
In Atlantic salmon (Salmo salar), the cognition function has been investigated after exposure to sub-lethal doses of DomA (6 mg DA/kg bw). In addition, 14C-2-deoxyglucose has been injected i.m. to measure brain metabolic activity by autoradiography. The three brain regions investigated telencephalon, optic tectum and cerebellum have demonstrated a clear increase of metabolic activity in DomA exposed brains (Bakke and Horsberg, 2007).

References:
Ananth C, Gopalakrishnakone P, Kaur C., Protective role of melatonin in domoic acid-induced neuronal damage in the hippocampus of adult rats. Hippocampus, 2003, 13: 375-87.
Attwell D, Laughlin SB, An energy budget for signaling in the grey matter of the brain. J. Cereb. Blood Flow Metab., 2001, 21: 1133–1145.
Bakke MJ, Horsberg TE., Effects of algal-produced neurotoxins on metabolic activity in telencephalon, optic tectum and cerebellum of Atlantic salmon (Salmo salar). Aquat Toxicol., 2007, 85: 96-103.
Choi IY, Lim JH, Kim C, Song HY, Ju C, Kim WK., 4-hydroxy-2(E)-Nonenal facilitates NMDA-Induced Neurotoxicity via Triggering Mitochondrial Permeability Transition Pore Opening and Mitochondrial Calcium Overload. Exp Neurobiol., 2013, 22 :200-207.
Giordano G, White CC, McConnachie LA, Fernandez C, Kavanagh TJ, Costa LG. Neurotoxicity of domoic Acid in cerebellar granule neurons in a genetic model of glutathione deficiency. Mol Pharmacol., 2006, 70 :2116-26.
Giordano G, White CC, Mohar I, Kavanagh TJ, Costa LG. Glutathione levels modulate domoic acid-induced apoptosis in mouse cerebellar granule cells. Toxicol Sci., 2007, 100: 433-444.
Gleichmann M, Mattson MP., Neuronal calcium homeostasis and dysregulation. Antioxid Redox Signal., 2011, 14 :1261-1273.
Lu J, Wu DM, Zheng YL, Hu B, Cheng W, Zhang ZF. Purple sweet potato color attenuates domoic acid-induced cognitive deficits by promoting estrogen receptor-α-mediated mitochondrial biogenesis signaling in mice. Free Radic Biol Med., 2012, 52: 646-59.
Lu J, Wu DM, Zheng YL, Hu B, Cheng W, Zhang ZF, Li MQ., Troxerutin counteracts domoic acid-induced memory deficits in mice by inhibiting CCAAT/enhancer binding protein β-mediated inflammatory response and oxidative stress. J Immunol., 2013, 190: 3466-3479.
Madl JE, Duncan CG, Stanhill JE, Tai PY, Spraker TR, Gulland FM., Oxidative stress and redistribution of glutamine synthetase in California sea lions (Zalophus californianus) with domoic acid toxicosis. J Comp Pathol., 2014, 150: 306-315.
Nicholls DG., Mitochondrial calcium function and dysfunction in the central nervous system. Biochim Biophys Acta., 2009, 1787: 1416-1424.
Peng TI, Jou MJ. Oxidative stress caused by mitochondrial calcium overload. Ann N Y Acad Sci., 2010, 201: 183-188.
Pivovarova NB, Nguyen HV, Winters CA, Brantner CA, Smith CL, Andrews SB., Excitotoxic calcium overload in a subpopulation of mitochondria triggers delayed death in hippocampal neurons. J Neurosci., 2004, 24: 5611-5622.
Rintoul GL, Filiano AJ, Brocard JB, Kress GJ, Reynolds IJ., Glutamate decreases mitochondrial size and movement in primary forebrain neurons. J Neurosci., 2003, 23: 7881-7888.
Shalbuyeva N, Brustovetsky T, Bolshakov A, Brustovetsky N. Calcium-dependent spontaneously reversible remodeling of brain mitochondria. J Biol Chem., 2006, 281: 37547-37558.
Shuttleworth CW, Connor JA. Strain-dependent differences in calcium signaling predict excitotoxicity in murine hippocampal neurons. J Neurosci., 2001, 15:21(12):4225-36.
Wu DM, Lu J, Zhang YQ, Zheng YL, Hu B, Cheng W, Zhang ZF, Li MQ., Ursolic acid improves domoic acid-induced cognitive deficits in mice. Toxicol Appl Pharmacol., 2013, 271: 127-36.